Disease: SLE
Species: Homo sapiens
Database: PhosphoSitePlus disease-associated sites

Proteins with increased modification (3):
- GRN (granulin precursor): S81-p increased; PMID 26005049
- PRKCQ (protein kinase C theta): T538-p increased (activation of the KHS2-PKCT-IKK pathway controls SLE pathogenesis); PMID 21983831
- S100A9 (S100 calcium binding protein A9): T113-p increased; PMID 22230807

Proteins with decreased modification (2):
- SP1 (Sp1 transcription factor): S59-p decreased; PMID 21097497
- ELF1 (E74 like ETS transcription factor 1): T231-p decreased; PMID 18714041

Proteins with other changes (2):
- PTPN6 (protein tyrosine phosphatase non-receptor type 6): S591-p ; PMID 28811476
- SNRNP70 (small nuclear ribonucleoprotein U1 subunit 70): S140-p  (recognized by antibodies from lupus patients); PMID 12548559
